UBE2E1: pathway-derived functional interactions
Reactome functional interaction network. Organism: Homo sapiens.

UBE2E1 acts on [catalysis, inhibition, same complex, shared input] CDK2.
UBE2E1 acts on [catalysis] CDC6, CDT1, GMNN.
UBE2E1 acts on and is acted on by [catalysis, same complex, shared input] ANAPC1, ANAPC10, ANAPC11, ANAPC15, ANAPC16, ANAPC2, ANAPC4, ANAPC5, ANAPC7, BCL10, BUB1B, BUB3, CDC16, CDC20, CDC23, CDC26, CDC27, CDK1, MAD2L1, RNF181, RPS27A, UBA52, UBB, UBC, UBE2C, UBE2D1, UBE2S.
UBE2E1 acts on and is acted on by [catalysis, shared input] UBE2D2, UBE2D3, UBE2N.
UBE2E1 acts on and is inhibited (-) by [activation, inhibition, same complex, shared input] EHMT1, EHMT2.
UBE2E1 acts on and is inhibited (-) by [activation, inhibition] VENTX.
UBE2E1 is acted on by [catalysis, same complex, shared input] CCNB1, ISG15, PLK1.
UBE2E1 is acted on by [catalysis, shared input] ARIH1, HERC5, UBE2L6.
UBE2E1 is acted on by [catalysis] ADRM1, PSMA1, PSMA2, PSMA3, PSMA4, PSMA5, PSMA6, PSMA7, PSMB1, PSMB2, PSMB3, PSMB4, PSMB5, PSMB6, PSMB7, PSMC1, PSMC2, PSMC3, PSMC4, PSMC5, PSMC6, PSMD1, PSMD11, PSMD12, PSMD13, PSMD14, PSMD2, PSMD3, PSMD6, PSMD7, PSMD8, SEM1, USP18.
UBE2E1 is functionally linked, without direction, to [same complex, shared input] AURKA, AURKB, FZR1, NEK2, PTTG1, RB1, SKP2.
UBE2E1 is functionally linked, without direction, to [same reaction] CEBPB, NFKB1, RELA.
UBE2E1 is functionally linked, without direction, to [shared input] UBA1.
UBE2E1 is inhibited by (-) [inhibition] CDKN1A, CDKN1B.